CDK3: pathway-derived functional interactions
Reactome functional interaction network. Organism: Homo sapiens.

CDK3 is acted on by [expression control] CTCF, FOXA1, RAD21.
CDK3 is functionally linked, without direction, to [same complex, shared input] SFN.